Fenitrothion
Danio rerio, Comparative Toxicogenomics Database, MeSH D005278

Interactions in context:
- Fenitrothion inhibits the reaction [[6-fluorotestosterone co-treated with Norgestrel] binds to and results in increased activity of AR protein] (PMID 33049310)
- Fenitrothion binds to and results in increased activity of ESR2A protein (PMID 33049310)
- Fenitrothion binds to and results in increased activity of ESR2B protein (PMID 33049310)
